EC 5.4.4.6: 9,12-octadecadienoate 8-hydroperoxide 8S-isomerase

Other names: (8R,9Z,12Z)-8-hydroperoxy-9,12-octadecadienoate mutase ((7S,8S,9Z,12Z)-5,8-dihydroxy-9,12-octadecadienoate-forming)
Class: Isomerases (EC 5.-.-.-) > Intramolecular transferases (EC 5.4.-.-) > Transferring hydroxy groups (EC 5.4.4.-)
Reaction catalysed:
- (8R,9Z,12Z)-8-hydroperoxyoctadeca-9,12-dienoate = (7S,8S,9Z,12Z)-7,8-dihydroxyoctadeca-9,12-dienoate
Rhea reactions: (8R,9Z,12Z)-8-hydroperoxyoctadeca-9,12-dienoate = (7S,8S,9Z,12Z)-7,8-dihydroxyoctadeca-9,12-dienoate (RHEA:25399)
Comments:
- The bifunctional enzyme from Gaeumannomyces graminis catalyzes the oxidation of linoleic acid to (8R,9Z,12Z)-8-hydroperoxyoctadeca-9,12-dienoate (cf. EC 1.13.11.60), which is then isomerized to (7S,8S,9Z,12Z)-5,8-dihydroxyoctadeca-9,12-dienoate.
- Formerly EC 1.13.11.44.
Cofactors recorded on its proteins: heme b (3), Ca(2+) (2), heme (2)

Swiss-Prot proteins (3 in 3 organisms):
- Colletotrichum graminicola (strain M1.001 / M2 / FGSC 10212) (Maize anthracnose fungus) (Glomerella graminicola): GLRG_10013 (E3QVI1)
- Gaeumannomyces graminis (Turf grass take-all root rot fungus) (Rhaphidophora graminis): Q9UUS2
- Pyricularia oryzae (strain 70-15 / ATCC MYA-4617 / FGSC 8958) (Rice blast fungus) (Magnaporthe oryzae): MGG_13239 (G4N4J5)
